Organism: Pseudomonas aeruginosa PAO1
Location: Cytoplasmic
General function: regulation of transcription, DNA-templated
Specific function: sequence-specific DNA binding transcription factor activity

Protein: probable transcriptional regulator (PA1285)